Protein: nro1
Species: Schizosaccharomyces pombe
Database: Gene Ontology annotations (PomBase)
Regulator gene: SPCC4B3.07, protein Nro1

Repressed targets (1):
- ofd1 (SPBC6B1.08c), 2-oxoglutarate and Fe(2+) dioxygenase domain-containing protein 1: target of enzyme inhibitor activity, experiment, during or as part of cellular response to hypoxia, positive regulation of SREBP signaling pathway, PMID 21481773
